cyanidin 5-O-beta-D-glucoside (cpd24775) in ModelSEED biochemistry

formula C21H19O11, charge -1, mass 448.0; SMILES [O-]c1cc(O[C@@H]2O[C@H](CO)[C@@H](O)[C@H](O)[C@H]2O)c2cc([O-])c(-c3ccc(O)c(O)c3)[o+]c2c1; InChIKey PWORRIQTGXEXBH-GQUPQBGVSA-M

MetaCyc CPD-7386

Formed in:
- IdB 1027 + UDP-GLUCOSE <=> UDP + H+ + cyanidin 5-O-beta-D-glucoside (rxn24556, EC 2.4.1.-)
- UDP-glucose + IdB 1027 <=> UDP + H+ + cyanidin 5-O-beta-D-glucoside (rxn37342, EC 2.4.1.-)
Consumed in:
- cyanidin 5-O-beta-D-glucoside + UDP-GLUCOSE => UDP + cyanidin-3,5-diglucoside (rxn24558, EC 2.4.1.-)
- UDP-glucose + cyanidin 5-O-beta-D-glucoside => UDP + cyanidin-3,5-diglucoside (rxn37343, EC 2.4.1.-)